Caption: Inositol pyrophosphate biosynthetic pathway. This diagram illustrates the metabolic routes of inositol poly- and pyro-phosphate synthesis in mammalian cells. Sequential phosphorylation of IP3 by IPMK and other IP kinases (e.g., IP3-kinases, IP5-2K) yields IP6. Pyrophosphorylation of IP6 by IP6Ks and PPIP5Ks finally leads to the production of PP-IPs (e.g., 5-IP7). PP-IPs are highlighted in blue. ITPK, inositol trisphosphate 3-kinase; IPMK, inositol polyphosphate multi-kinase; INPP5, inositol polyphosphate 5-phosphatase; IP5-2K, inositol pentakisphosphate 2-kinase.
Paper: Inositol Pyrophosphates: Signaling Molecules with Pleiotropic Actions in Mammals. Seulgi Lee, et al. Molecules. 2020 May;25(9):2208. PMC7249018, F1
Pathway figure: Inositol pyrophosphate biosynthetic pathway
